Coenzyme A biosynthesis in Cyanothece sp. (strain PCC 7425 / ATCC 29141)

Class: Cofactor biosynthesis

Sub-pathway: CoA from (R)-pantothenate
Step 4 of 5: Phosphopantetheine adenylyltransferase, gene coaD (Cyan7425_3308), UniProt B8HPS4, EC 2.7.7.3
  (R)-4'-phosphopantetheine + ATP + H(+) = 3'-dephospho-CoA + diphosphate [RHEA:19801]
  Cofactors: Mg(2+)
  Location: Cytoplasm
  Evidence for the pathway: by sequence model
